Pathway figure: Schematic diagram for the ADTRP signaling pathway
Paper: Identification of a molecular signaling gene-gene regulatory network between GWAS susceptibility genes ADTRP and MIA3/TANGO1 for coronary artery disease. Chunyan Luo, et al. Biochim Biophys Acta. ;1863(6):1640-1653. PMC5616168, Fig. 13
Candidate Homo sapiens genes, from OCR of the figure and alias matching: ADTRP, APOB, CAD, PIK3R3
